Reaction: (5Z,13E)-(15S)-11-alpha,15-dihydroxy-9-oxoprosta-5,13-dienoate = prostaglandin H2
Not balanced or not checked.

The same reaction in each source database:
- ModelSEED: H+ + Prostaglandin H2 = (5Z,13E)-(15S)-11-alpha,15-dihydroxy-9-oxoprosta-5,13-dienoate

Names: PGH-PGE isomerase; Endoperoxide isomerase; PGE isomerase; PROSTAGLANDIN-E-SYNTHASE-RXN.d; Prostaglandin-E synthase; Prostaglandin-H2 E-isomerase; PROSTAGLANDIN-E-SYNTHASE-RXN.m; prostaglandin-E synthase
EC numbers: 5.3.99.3 (prostaglandin-E synthase)
Source identifiers: ModelSEED rxn28092, ModelSEED rxn28093
MetaNetX MNXR178190
